# CEACAM1
Organism: Homo sapiens
Protein name: Cell adhesion molecule CEACAM1

Ligands in cell-cell communication lists:
- CEACAM8 (Cell adhesion molecule CEACAM8): listed by CellPhoneDB (via LIANA), Cellinker (via LIANA), ConnectomeDB2025, LIANA consensus, LRdb, NicheNet v2, connectomeDB2020; plasma membrane ligand; PMID 24743304
- CEACAM6 (Cell adhesion molecule CEACAM6): listed by CellPhoneDB (via LIANA), Cellinker (via LIANA), ConnectomeDB2025, LIANA consensus, LRdb, NicheNet v2; PMID 35141051, 21982860
- SELE (E-selectin): listed by CellChatDB (via LIANA), CellChatDB v2, Cellinker (via LIANA), LIANA consensus, NicheNet v2; CEACAM signalling; cell-cell contact; PMID 1378450
- CD209 (CD209 antigen): listed by CellChatDB (via LIANA), CellChatDB v2, LIANA consensus, NicheNet v2; most lists have ligand and receptor the other way round; CEACAM signalling; cell-cell contact; PMID 16282604, 6246332
- CEACAM5 (Cell adhesion molecule CEACAM5): listed by CellPhoneDB v5, ConnectomeDB2025, LRdb, NicheNet v2; Adhesion by CEAM; adhesion-adhesion; PMID 24987108, 15905509
- CEACAM1 (Cell adhesion molecule CEACAM1): listed by ConnectomeDB2025, ICELLNET v2; Cell adhesion; PMID 35922511, 11520797
- MFAP3L (Microfibrillar-associated protein 3-like): listed by Cellinker (via LIANA), NicheNet v2
- CARTPT (Cocaine- and amphetamine-regulated transcript protein): listed by NicheNet v1; predicted
- PDCD1 (Programmed cell death protein 1): listed by Cellinker (via LIANA)